Pathway figure: Peroxiredoxin 1-Toll-like receptor 4-p65 axis inhibits receptor activator of nuclear factor kappa-B ligand-mediated osteoclast differentiation
Paper: Peroxiredoxin 1-Toll-like receptor 4-p65 axis inhibits receptor activator of nuclear factor kappa-B ligand-mediated osteoclast differentiation. Jisu Park, et al. iScience. 2024 Dec 20;27(12). PMC11667055, F6
Automatic matches of the figure's words to Homo sapiens gene names (unchecked): PRDX1, TLR4, NFATC1, ACOD1

Caption: Model represents PRDX1-TLR4 signaling redirecting p65 to the Saa3 and Acod1 promoters rather than the Nfatc1 promoter(A) RANKL-RANK signaling pathway: RANKL binding to RANK activates p65, which translocates to the nucleus and binds to the Nfatc1 promoter, inducing osteoclastogenesis.(B) PRDX1-TLR4 signaling pathway: Activation of PRDX1-TLR4 signaling redirects p65 to the promoter regions of Saa3 and Acod1 instead of Nfatc1. As a result, PRDX1 induces the expression of Saa3 and Acod1 during RANKL-mediated osteoclast differentiation. The increase in SAA3 and itaconate, produced by ACOD1, inhibits osteoclast differentiation
